3-butenyl-thiohydroximate-O-sulfate (cpd23268) in ModelSEED biochemistry

formula C5H7NO4S2, charge -2, mass 211.0; SMILES C=CCCC(=S)[N-]OS(=O)(=O)[O-]; InChIKey QFWDHWKPYOJKSK-UHFFFAOYSA-L

Synonyms: 2-butenyl-thiohydroximate-O-sulfate

MetaCyc CPD-12140

Formed in:
- H2O + Gluconapin <=> H+ + alpha-D-Glucose + 3-butenyl-thiohydroximate-O-sulfate (rxn21467, EC 3.2.1.147)
- H2O + Gluconapin <=> D-Glucose + H+ + 3-butenyl-thiohydroximate-O-sulfate (rxn47193)